Pathway: riboflavin biosynthesis
Organism: Archaeoglobus fulgidus (strain ATCC 49558 / DSM 4304 / JCM 9628 / NBRC 100126 / VC-16)

Class: Cofactor biosynthesis

Member: 2,5-diamino-6-ribosylamino-4(3H)-pyrimidinone 5'-phosphate reductase, gene AF_2007, UniProt O28272, EC 1.1.1.302
  2,5-diamino-6-(1-D-ribitylamino)pyrimidin-4(3H)-one 5'-phosphate + NADP(+) = 2,5-diamino-6-(1-D-ribosylamino)pyrimidin-4(3H)-one 5'-phosphate + NADPH + H(+) [RHEA:27278]
  2,5-diamino-6-(1-D-ribitylamino)pyrimidin-4(3H)-one 5'-phosphate + NAD(+) = 2,5-diamino-6-(1-D-ribosylamino)pyrimidin-4(3H)-one 5'-phosphate + NADH + H(+) [RHEA:27274]
  Function: Catalyzes an early step in riboflavin biosynthesis, the NADPH-dependent reduction of the ribose side chain of 2,5-diamino-6-ribosylamino-4(3H)-pyrimidinone 5'-phosphate, yielding 2,5-diamino-6-ribitylamino-4(3H)-pyrimidinone 5'-phosphate.

Sub-pathway: 2-hydroxy-3-oxobutyl phosphate from D-ribulose 5-phosphate
Step 1 of 1: 3,4-dihydroxy-2-butanone 4-phosphate synthase, gene ribB (AF_2107), UniProt O28173, EC 4.1.99.12
  D-ribulose 5-phosphate = (2S)-2-hydroxy-3-oxobutyl phosphate + formate + H(+) [RHEA:18457]
  Cofactors: Mg(2+), Mn(2+)
  Evidence for the pathway: by sequence model

Sub-pathway: 5-amino-6-(D-ribitylamino)uracil from GTP
Step 1 of 4: GTP cyclohydrolase-2, gene ribA (AF_0484), UniProt O29766, EC 3.5.4.25
  GTP + 4 H2O = 2,5-diamino-6-hydroxy-4-(5-phosphoribosylamino)-pyrimidine + formate + 2 phosphate + 3 H(+) [RHEA:23704]
  Cofactors: Zn(2+)

Sub-pathway: riboflavin from 2-hydroxy-3-oxobutyl phosphate and 5-amino-6-(D-ribitylamino)uracil
Step 1 of 2: 6,7-dimethyl-8-ribityllumazine synthase, gene ribH (AF_2128), UniProt O28152, EC 2.5.1.78
  (2S)-2-hydroxy-3-oxobutyl phosphate + 5-amino-6-(D-ribitylamino)uracil = 6,7-dimethyl-8-(1-D-ribityl)lumazine + phosphate + 2 H2O + H(+) [RHEA:26152]
  Function: Catalyzes the formation of 6,7-dimethyl-8-ribityllumazine by condensation of 5-amino-6-(D-ribitylamino)uracil with 3,4-dihydroxy-2-butanone 4-phosphate. This is the penultimate step in the biosynthesis of riboflavin.
  Evidence for the pathway: by sequence model
Step 2 of 2: Riboflavin synthase, gene ribC (AF_1416), UniProt O28856, EC 2.5.1.9
  2 6,7-dimethyl-8-(1-D-ribityl)lumazine + H(+) = 5-amino-6-(D-ribitylamino)uracil + riboflavin [RHEA:20772]
